MNXR158235: Transport of Homocarnosine

Reaction: PMF [side 1] + Ca(2+) [side 2] + L-homocarnosine [side 2] = PMF [side 2] + Ca(2+) [side 1] + L-homocarnosine [side 1]
Mass and charge balanced. Transport between compartments.

The same reaction in each source database:
- BiGG HMCARNt (Transport of Homocarnosine): H+ [cytosol] + Calcium [extracellular] + Homocarnosine [extracellular] = Calcium [cytosol] + H+ [extracellular] + Homocarnosine [cytosol]
- VMH HMCARNt: h [extracellular] + calcium(2+) [cytosol] + Homocarnosine [cytosol] => h [cytosol] + calcium(2+) [extracellular] + Homocarnosine [extracellular]
